Organisms with evidence: Physcomitrium patens
Source: PlantCyc 17.0

Reactions in order:
1. a [glycerolipid]-linoleate + dioxygen + 2 reduced ferredoxin [iron-sulfur] cluster + 2 H+ => a [glycerolipid]-γ-linolenate + 2 H2O + 2 oxidized ferredoxin [iron-sulfur] cluster (EC 1.14.19.46)
   enzyme: Δ6-acyl-lipid desaturase [Borago officinalis], encoded by DES6; located in endoplasmic reticulum membrane; evidence: PMID 9108131, 16718484. Note: The enzyme from Borago officinalis has been cloned and expressed in tobacco. The desaturase domain of this enzyme is preceeded at the N terminus by a sequence that is related to a cytochrome b5, the electron donor for other ER-located fatty acid desaturases. Co-expression of the Δ6 desaturase from Borago officinalis and the fatty acyl Δ15 desaturase (endoplasmic reticulum) from Arabidopsis thaliana col in soybean resulted in high accumuolation of stearidonate.
   enzyme: Δ6-acyl-lipid desaturase [Physcomitrium patens], encoded by des6; evidence: PMID 9744093. Note: Experiments with either the Physcomitrella patens knock-out mutants or the yeast ectopic expression lines indicated that the P. patens Δ6-acyl-lipid desaturase converts linoleate and α-linolenate fatty acids to γ-linolenate and stearidonate fatty acids, respectively.

Genes (2): DES6, des6

This is the pathway γ-linolenate biosynthesis I (plants)

Identifier: PWY-5998
Pathway class: γ-Linolenate Biosynthesis
Linked pathways: a [glycerolipid]-γ-linolenate -> arachidonate biosynthesis I (6-desaturase, lower eukaryotes); a [glycerolipid]-linoleate -> linoleate biosynthesis I (plants)
References: PMID 9744093, 1334266, 9108131, 16718484

Summary:
General Background γ-linolenate (GLA) is a polyunsaturated (18:3) ω-6 fatty acid (the 6 refers to the position of the first double bond from the methyl end of the fatty acid). It is synthesized from linoleate by Δ6 desaturase enzymes. Unlike its precursor, GLA is not an essential fatty acid for animals, since almost all animals possess a Δ6 desaturase enzyme. GLA is of major importance in animal cells, being the precursor for the synthesis of several Δ6-desaturated fatty acids, such as arachidonate and eicosapentaenoate (see arachidonate biosynthesis). Δ6-desaturated fatty acids have roles in the maintenance of membrane structure and function, in the regulation of cholesterol synthesis and transport, in the prevention of water loss from the skin, and as precursors of eicosanoids, including prostaglandins and leucotrienes [PMID 1334266]. It has been documented that certain organisms, including some plants [PMID 11170598, 16718484], filamentous fungi [PMID 11112411, 10570972] and cyanobacteria [PMID 8389613, 16328883] can produce substantial portions of γ-linolenate. In the plant kingdom, γ-linolenate is only found in a few higher plants (including black currants, evening primrose, borage and hemp), and is usually found exclusively in the seeds. About This Pathway In all plant tissues, the major glycerolipids are first synthesized using only palmityl (16:0) and oleoyl (18:1) acyl groups, the products of the plastidic saturated fatty acid synthesis (see palmitate biosynthesis II (bacteria and plants), stearate biosynthesis II (plants) and oleate biosynthesis I (plants)). Subsequent desaturation of the fatty acids to the highly unsaturated forms typical of the membranes of plant cells is carried while they are already attached to lipids. Most of the oleoyl-[acp] is released from the [acp]-moiety and exported from the plastid to the endoplasmic reticulum (ER), and is converted to oleoyl-CoA in the process by the plastidic acyl-CoA synthetase. The oleoyl-CoA is incorporated into lipids, forming a 1,2-diacyl-sn-glycerol-3-phosphate, a diacylglycerol, and a phosphatidylcholine. Further desaturation of the oleoyl groups to linoleoyl groups in the ER occurrs while incorporated into lipids. The first step, which produces a lipid linoleoyl group, is catalyzed by the fatty acyl Δ15 desaturase (endoplasmic reticulum), encoded by the FAD2 gene. In order to produce a a lipid γ-linolenoyl group, a second desaturation step is catalyzed by Δ6-acyl-lipid desaturase. The enzyme from Borago officinalis has been cloned and expressed in tobacco [PMID 9108131]. The desaturase domain of this enzyme is preceeded at the N terminus by a sequence that is related to a cytochrome b5, the electron donor for other ER-located fatty acid desaturases [PMID 9108131]. Co-expression of the Δ6 desaturase from Borago officinalis and the fatty acyl Δ15 desaturase (endoplasmic reticulum) from Arabidopsis thaliana col in soybean resulted in high accumuolation of stearidonate [PMID 16718484].
